# References for The Photo-Responsive Zn2+ Ionophore (PRZnI) Family (TC 2.B.140)

Gartland, S.A., T.G. Johnson, E. Walkley, and M.J. Langton. (2023). Inter-Vesicle Signal Transduction Using a Photo-Responsive Zinc Ionophore. Angew Chem Int Ed Engl 62: e202309080.